Pathway figure: Cross-talk between tumor, MDSCs and immune cells for development of HPV-related carcinogenesis
Paper: Activities of stromal and immune cells in HPV-related cancers. Marconi Rego Barros, et al. J Exp Clin Cancer Res. 2018;37:137. PMC6034319, F3
Candidate Homo sapiens genes, from OCR of the figure and alias matching: CCL2, CXCR4, GAS6, EGF, CXCL12, CCL5, TAM
Candidate Mus musculus genes, from OCR of the figure and alias matching: Ccl2, Cxcr4, Egf, Cxcl12, Ccl5

Caption: Cross-talk between tumor, MDSCs and immune cells for development of HPV-related carcinogenesis. As demonstrated in the figure and in the text, HPV-tumor cell plays a central role in HPV-related carcinogenesis. This cell is able to secret a number of proinflammatory and immunosuppressive factors, which induce macrophage differentiation towards M2 phenotype, iMC differentiation towards MDSCs as well as the recruitment and activation of both MDSCs and proinflammatory immune cells (macrophages, neutrophils and mast cells). Major molecules for the occurrence of these events are: CCL2 and CXCL12, for cell recruitment; TGF-β, IL-1β and IL-10, for immunosuppression; MMP-9, for tumor invasion; and STAT3, due to the activation of JAK/STAT3 intracellular signalling pathway which enables the occurrence of cell response to all stimuli caused by the engagement of the shown cytokines and factors to their respective receptors
